MNXR155117: CDP-paratose 2-epimerase

Reaction: CDP-alpha-D-paratose = CDP-alpha-D-tyvelose
Not balanced or not checked.
Compounds:
- CDP-alpha-D-paratose (MNXM1092684; biggM:cdppar)
- CDP-alpha-D-tyvelose (MNXM1092688; biggM:cdptyv)

The same reaction in each source database:
- BiGG CDPPARE (CDP-paratose 2-epimerase): CDP-alpha-D-tyvelose = CDP-alpha-D-paratose
